L-histidine degradation into L-glutamate in Gluconobacter oxydans (strain 621H) (Gluconobacter suboxydans)

Class: Amino-acid degradation

Sub-pathway: N-formimidoyl-L-glutamate from L-histidine
Step 1 of 3: Histidine ammonia-lyase, gene hutH (GOX1167), UniProt Q5FRR8, EC 4.3.1.3
  L-histidine = trans-urocanate + NH4(+) [RHEA:21232]
  Location: Cytoplasm
  Evidence for the pathway: by sequence model
Step 3 of 3: Imidazolonepropionase, gene hutI (GOX1163), UniProt Q5FRS2, EC 3.5.2.7
  4-imidazolone-5-propanoate + H2O = N-formimidoyl-L-glutamate [RHEA:23660]
  Cofactors: Zn(2+), Fe(3+)
  Location: Cytoplasm
  Evidence for the pathway: by sequence model
